Left side:
- 1-hexadecanoyl-2-(5Z,8Z,11Z,14Z-eicosatetraenoyl)-sn-glycero-3-phosphoethanolamine [1-hexadecanoyl-2-(5Z,8Z,11Z,14Z-icosatetraenoyl)-sn-glycero-3-phosphoethanolamine zwitterion]: CHEBI:73009; formula C41H74NO8P, charge 0; SMILES CCCCC/C=C\C/C=C\C/C=C\C/C=C\CCCC(=O)O[C@H](COC(=O)CCCCCCCCCCCCCCC)COP(=O)([O-])OCC[NH3+]
- N-(acetyl)-sphing-4-enine [N-acetylsphingosine]: CHEBI:46979; formula C20H39NO3, charge 0; SMILES CCCCCCCCCCCCC/C=C/[C@@H](O)[C@H](CO)NC(C)=O
Right side:
- 1-(5Z,8Z,11Z,14Z)-eicosatetraenoyl-N-(acetyl)-sphing-4-enine [1-O-arachidonoyl-N-acetylsphingosine]: CHEBI:76080; formula C40H69NO4, charge 0; SMILES CCCCC/C=C\C/C=C\C/C=C\C/C=C\CCCC(=O)OC[C@H](NC(C)=O)[C@H](O)/C=C/CCCCCCCCCCCCC
- 1-hexadecanoyl-sn-glycero-3-phosphoethanolamine [1-hexadecanoyl-sn-glycero-3-phosphoethanolamine zwitterion]: CHEBI:73004; formula C21H44NO7P, charge 0; SMILES CCCCCCCCCCCCCCCC(=O)OC[C@@H](O)COP(=O)([O-])OCC[NH3+]
Reaction SMILES (left to right): CCCCC/C=C\C/C=C\C/C=C\C/C=C\CCCC(=O)O[C@H](COC(=O)CCCCCCCCCCCCCCC)COP(=O)([O-])OCC[NH3+].CCCCCCCCCCCCC/C=C/[C@@H](O)[C@H](CO)NC(C)=O>>CCCCC/C=C\C/C=C\C/C=C\C/C=C\CCCC(=O)OC[C@H](NC(C)=O)[C@H](O)/C=C/CCCCCCCCCCCCC.CCCCCCCCCCCCCCCC(=O)OC[C@@H](O)COP(=O)([O-])OCC[NH3+]
Status: approved, chemically balanced.

Enzymes curated in Swiss-Prot (5 proteins, 5 organisms):
- Mus musculus (Mouse): Pla2g15, Lysosomal phospholipase A and acyltransferase (Q8VEB4; physiological direction left-to-right; experimental; PMID:16837646)
- Bos taurus (Bovine): PLA2G15, Lysosomal phospholipase A and acyltransferase (Q8WMP9; physiological direction left-to-right; by similarity)
- Canis lupus familiaris (Dog) (Canis familiaris): PLA2G15, Lysosomal phospholipase A and acyltransferase (Q6XPZ3; physiological direction left-to-right; by similarity)
- Homo sapiens (Human): PLA2G15, Lysosomal phospholipase A and acyltransferase (Q8NCC3; physiological direction left-to-right; by similarity)
- Rattus norvegicus (Rat): Pla2g15, Lysosomal phospholipase A and acyltransferase (Q675A5; physiological direction left-to-right; by similarity)

Literature: PMID:16837646, PMID:8662981

These participants make up RHEA:38839: 1-hexadecanoyl-2-(5Z,8Z,11Z,14Z-eicosatetraenoyl)-sn-glycero-3-phosphoethanolamine + N-(acetyl)-sphing-4-enine = 1-(5Z,8Z,11Z,14Z)-eicosatetraenoyl-N-(acetyl)-sphing-4-enine + 1-hexadecanoyl-sn-glycero-3-phosphoethanolamine
Specific form of: N-(acetyl)-sphing-4-enine + a 1,2-diacyl-sn-glycero-3-phosphoethanolamine = 1-O-acyl-N-(acetyl)-sphing-4-enine + a 1-acyl-sn-glycero-3-phosphoethanolamine (RHEA:44532)
